Polypeptide chain elongation in Bifidobacterium longum subsp. infantis (strain ATCC 15697 / DSM 20088 / JCM 1222 / NCTC 11817 / S12)

Class: Protein biosynthesis

Member: Elongation factor P, gene efp (Blon_0735), UniProt B7GPV9
  Location: Cytoplasm
  Function: Involved in peptide bond synthesis. Stimulates efficient translation and peptide-bond synthesis on native or reconstituted 70S ribosomes in vitro. Probably functions indirectly by altering the affinity of the ribosome for aminoacyl-tRNA, thus increasing their reactivity as acceptors for peptidyl transferase.
  Evidence for the pathway: by sequence model
